Atypical catabolite repression of Geobacillus kaustophilus iol operons in the presence of ribose
Atypical catabolite repression of Geobacillus kaustophilus iol operons in the presence of ribose. Ken-ichi Yoshida, et al. Microbiology (Reading). 2026;172(4). PMC13130090, F10

Comparison of gene organizations around ptsH in B. subtilis and G. kaustophilus (a) and the proposed mechanism for atypical catabolite repression in G. kaustophilus (b). The pathway involving Hpr, which is faded, is thought to be largely non-functional in G. kaustophilus
